Relations of Homo sapiens PDHA1 in PhosphoSitePlus, through Pathway Commons

PDHA1 has its phosphorylation controlled by ABL1 [PMID 16497976, 17360941, 18083107, 18180459, 18220336, 19276368 and 22 more]; FGFR1 [PMID 16497976, 17360941, 18083107, 18180459, 18220336, 19276368 and 22 more]; FLT3 [PMID 16497976, 17360941, 18083107, 18180459, 18220336, 19276368 and 22 more]; JAK2 [PMID 16497976, 17360941, 18083107, 18180459, 18220336, 19276368 and 22 more]; PDK1 [PMID 7782287, 11092882, 11485553, 11486000, 15302935, 16436377 and 122 more]; PDK2 [PMID 7782287, 11092882, 11485553, 11486000, 15302935, 16436377 and 122 more]; PDK3 [PMID 7782287, 11092882, 11485553, 11486000, 16436377, 17065338 and 114 more]; PDK4 [PMID 7782287, 11092882, 11485553, 11486000, 15302935, 16436377 and 122 more]; PDPK1 [PMID 7782287, 11092882, 11485553, 11486000, 16436377, 17065338 and 110 more]; PRKAA1 [PMID 18220336, 19276368, 19367720, 20044836, 20068231, 20164059 and 25 more]; PRKAA2 [PMID 18220336, 19276368, 19367720, 20044836, 20068231, 20164059 and 25 more]; PRKAB1 [PMID 18220336, 19276368, 19367720, 20044836, 20068231, 20164059 and 25 more]; PRKAG2 [PMID 18220336, 19276368, 19367720, 20044836, 20068231, 20164059 and 25 more]; SRC [PMID 16497976, 17360941, 18083107, 18180459, 19276368, 19415658 and 16 more].
PDHA1 has its state changed by PDK1 [PMID 7499431, 7782287, 8798399, 9405293, 11092882, 11485553 and 129 more]; PDK2 [PMID 7499431, 7782287, 8798399, 9405293, 11092882, 11485553 and 129 more]; PDK3 [PMID 7499431, 7782287, 8798399, 9405293, 11092882, 11485553 and 121 more]; PDK4 [PMID 7499431, 7782287, 8798399, 9405293, 11092882, 11485553 and 129 more].